Organism: Homo sapiens
Source: DisGeNet, disease

Members (3):
IKBKB, NCOR1, UGT1A1

Category: Indirect Hyperbilirubinemia, Neonatal